Relations of Homo sapiens CECR3 in Comparative Toxicogenomics Database, through Pathway Commons

CECR3 is affected by Aflatoxin B2 alpha [PMID 30157460]; bisphenol F [PMID 33476716].